Farnesyl triphosphate
KEGG compound C03115

Properties
  Formula: C15H29O10P3
  Exact mass: 462.0974
  Mol weight: 462.31

Reactions
  ATP + trans,trans-Farnesyl diphosphate <=> ADP + Farnesyl triphosphate (R02303, EC 2.7.4.18)

Classification
  Lipids > PR  Prenol lipids > PR01 Isoprenoids > PR0103 C15 isoprenoids (sesquiterpenes) > PR010301 Acyclic farnesane sesquiterpenoids

Cross-references
  PubChem: 6010
  ChEBI: 17961
  LIPIDMAPS: LMPR0103010023
  NIKKAJI: J745.764B
